Nrf2 and transcriptional regulation of Gamma-GCSh expression
Redox Regulation of Multidrug Resistance in Cancer Chemotherapy: Molecular Mechanisms and Therapeutic Opportunities. Macus Tien Kuo. Antioxid Redox Signal. 2009 Jan;11(1):99-133. PMC2577715, FIG. 9

Nrf2 and transcriptional regulation of γ-GCSh expression. Under nonstress conditions, Nrf2 is complexed with Keap1 and targeted to Cul3–mediated ubiquitination and protein degradation. Under oxidative-stress conditions, such a degradation pathway is inhibited, and Nrf2 accumulates. Nrf2 then translocates into the nucleus, where it complexes with MafK, which transactivates target genes. Oxidative stress also induces Nrf2 phosphorylation. γ-GCSh is a target gene of Nrf2. Overexpression of γ-GCSh leads to elevated biosynthesis of GSH, which in turn suppresses oxidative stress.

Text mining of the figure suggests these Homo sapiens genes: CUL3, KEAP1, MAFK
